DPT (dermatopontin)
Signalling relations curated in SPIKE. Organism: Homo sapiens.

Interacts with: BAG6 (IP) [PMID 16169070, 16713569]